Pathway figure: Summary of the intracellular signaling cascades that occur within neurons and glia within the brain
Paper: Antipsychotic Drugs: Comparison in Animal Models of Efficacy, Neurotransmitter Regulation, and Neuroprotection. JEFFREY A. LIEBERMAN, et al. Pharmacol Rev. ;60(3):358-403. PMC4821196, Fig. 2
Text mining of the figure suggests these Homo sapiens genes: ADO, MTOR, GSK3B, JUN, BAX, SST, CAT, VIT, BDNF

Caption: A summary of the intracellular signaling cascades that occur within neurons and glia within the brain. Schizophrenia has been associated with dysregulation at a number of loci along these signaling pathways, and antipsychotic drugs may act to reverse some of the pathological changes that have been observed. This slide provides a summary of signaling cascades that occur within neurons and glial cells in the brain that may contribute to schizophrenia, although not all of the cascades shown will be found in a given cell or pathway. The left side summarizes the excitatory and inhibitory iontropic receptors. The top illustrates components of the two key signaling cascades associated with G-protein-coupled metabotropic receptors including adenylyl cyclase and phospholipase C activation. The bottom demonstrates the apoptosis cascade and specific neurotrophic factor-receptor interactions. The right side summarizes some of the key molecules involved in oxidative stress. AP-1, activator protein-1 complex; BZ, benzodiazepines; CAT, catalase; Cl−, chloride; CR, calretinin; Cyt c, cytochrome c; DAG, diacylglycerol; ER, endoplasmic reticulum; GRK, G-protein-coupled receptor kinases; GSH-Px, glutathione peroxidase; H2O2, hydrogen peroxide; IPSP, inhibitory postsynaptic potential; KYN, kynurenic acid; M, muscarinic acetylcholine receptors; MAPK, mitogen-activated protein kinase; mTOR, mammalian target of rapamycin; nAChR, nicotinic acetylcholine receptor; NE, norepinephrine; NS, neuroactive steroids; O2-, superoxide radical; -OH, hydroxyl anion; P, phosphorylation; PI3K, phosphatidylinositol 3-kinase; PIP3, phosphatidylinositol triphosphate; PP2A, protein phosphatase 2A; T, transporter protein; Vit, vitamin.
